Subunit: GNMT
Organism: Homo sapiens

Complexes listed under this subunit:
1. GNMT x2 [PDB; PDB:1r74, PDB:2azt]